Drug group: Hetacillin
KEGG drug group DG00532

Class:
- Antibacterial
- DG01710  beta-Lactam antibiotic
- DG01713  Penicillin skeleton group
- DG01480  Penicillin
- DG01780  Extended spectrum penicillin

Members:
- D01074  Hetacillin (USAN/INN)
- D02203  Hetacillin potassium (JAN/USAN)

Comment:
- ATC code: J01CA18
